Operon: mntP
Organism: Escherichia coli K-12 MG1655
Source: RegulonDB 14.5
Location: 1905688-1906254, forward strand
Promoter sequences: the transcription start is the capital letter

Genes in order:
1. mntP (b1821): Mn2+ exporter

Transcription units:
- mntP, from promoter mntPp (sigma70), start -229 from mntP, sequence aagcaatgaaataatatattccaacagttgttttatattctcaaaatatgttaaggttgcGccctcatttggggagtagcc; activated by MntR, [2Fe-2S] cluster. Strong evidence, PMID 21908668.
